Gap43 (growth associated protein 43)
Mus musculus, PhosphoSitePlus regulatory sites

Protein type: Cell surface
UniProt: P06837

Modified sites with a known effect (3):
- S41 phosphorylation: AATKIQAsFRGHITR | domain IQ | process: cell growth, altered | PMID 16522636
- S96 phosphorylation: TDAAPATsPKAEEPS | domain Neuromodulin | function: intracellular localization | process: cell growth, induced; cytoskeletal reorganization | note: induces axon regeneration | PMID 30240740
- T172 phosphorylation: VTDAAATtPAAEDAA | domain Neuromodulin | process: cell growth, induced; cytoskeletal reorganization | PMID 33832520
